HGF-overexpression to RAS-ERK signaling pathway
KEGG network element N00246, Homo sapiens
Type: Variant

## Definition
HGF* -> MET -> GRB2 -> SOS -> RAS -> RAF -> MEK -> ERK

## Steps
1) HGF* activates MET.
2) MET activates GRB2.
3) GRB2 activates SOS (SOS1, SOS2).
4) SOS activates RAS (HRAS, KRAS, NRAS).
5) RAS activates RAF (ARAF, BRAF, RAF1).
6) RAF activates MEK (MAP2K1, MAP2K2).
7) MEK activates ERK (MAPK1, MAPK3).

## Variants
* 3082v1 (HGF*)  HGF overexpression

## Genes
* HGF; hepatocyte growth factor (GeneID 3082)
* MET; MET proto-oncogene, receptor tyrosine kinase (GeneID 4233)
* GRB2; growth factor receptor bound protein 2 (GeneID 2885)
* SOS1; SOS Ras/Rac guanine nucleotide exchange factor 1 (GeneID 6654)
* SOS2; SOS Ras/Rho guanine nucleotide exchange factor 2 (GeneID 6655)
* HRAS; HRas proto-oncogene, GTPase (GeneID 3265)
* KRAS; KRAS proto-oncogene, GTPase (GeneID 3845)
* NRAS; NRAS proto-oncogene, GTPase (GeneID 4893)
* ARAF; A-Raf proto-oncogene, serine/threonine kinase (GeneID 369)
* BRAF; B-Raf proto-oncogene, serine/threonine kinase (GeneID 673)
* RAF1; Raf-1 proto-oncogene, serine/threonine kinase (GeneID 5894)
* MAP2K1; mitogen-activated protein kinase kinase 1 (GeneID 5604)
* MAP2K2; mitogen-activated protein kinase kinase 2 (GeneID 5605)
* MAPK1; mitogen-activated protein kinase 1 (GeneID 5594)
* MAPK3; mitogen-activated protein kinase 3 (GeneID 5595)

## Network maps
* Hepatocellular carcinoma (nt06263)
* ERK signaling (cancer) (nt06210)

## Pathways
* Hepatocellular carcinoma (hsa05225)

## Diseases
* Hepatocellular carcinoma (H00048)

## References
* Breuhahn K et al. Dysregulation of growth factor signaling in human hepatocellular carcinoma. Oncogene 25:3787-800 (2006) doi:10.1038/sj.onc.1209556
* Harding JJ and Abou-Alfa GK. Systemic therapy for hepatocellular carcinoma. Chin Clin Oncol 2:37 (2013) doi:10.3978/j.issn.2304-3865.2013.07.06
* Lee D et al. Development of antibody-based c-Met inhibitors for targeted cancer therapy. Immunotargets Ther 4:35-44 (2015) doi:10.2147/ITT.S37409
